superpathway of L-asparagine biosynthesis

Organisms with evidence: Escherichia coli K-12 substr. MG1655
Source: MetaCyc
The source copy stores no step order; order and directions below are inferred from shared metabolites.

Reaction steps:
1. ATP + L-aspartate + L-glutamine + H2O => AMP + diphosphate + L-asparagine + L-glutamate + H+ (EC 6.3.5.4; ASNSYNB-RXN)
   enzyme: asparagine synthetase, gene not recorded
   enzyme: asparagine synthetase [Solanum lycopersicum], encoded by AS1 (Q84N31)
   enzyme: asparagine synthetase [Rattus norvegicus], encoded by Asns (P49088); cofactors: Mg2+; inhibited by CTP, p-chloromercuribenzoate, N-ethylmaleimide, UTP, ITP, diphosphate, D-aspartate, AMP, carbamoyl phosphate, chloride, L-asparagine, GDP, GTP, ADP, iodoacetamide
   enzyme: L-aspartate:L-glutamine amido-ligase (AMP-forming) [Escherichia coli], encoded by asnB (b0674); cofactors: Mg2+; inhibited by adenylyl-imidodiphosphate (competitive), 3-sulfino-L-alanine (competitive), (2S, 3S)-3-methylaspartate (competitive), L-glutamate γ-methyl ester (competitive); located in cytosol
   enzyme: asparagine synthetase [Capsicum annuum], encoded by AS1
2. ATP + L-aspartate + ammonium => diphosphate + AMP + L-asparagine + H+ (EC 6.3.1.1; ASNSYNA-RXN)
   enzyme: asparagine synthetase [Escherichia coli], encoded by asnA (b3744); cofactors: Mg2+; inhibited by AMP (competitive), ammonia (competitive), L-asparagine (competitive); located in cytosol
   enzyme: L-aspartate:ammonia ligase (AMP-forming) [Escherichia coli], encoded by asnB (b0674); cofactors: Mg2+; located in cytosol

Genes (4): AS1, Asns, asnB, asnA

Identifier: PWY0-1325
Pathway class: L-asparagine Biosynthesis
Sub-pathways: L-asparagine biosynthesis II; L-asparagine biosynthesis I
Expected taxonomic range: Eukaryota; Bacteria

Summary:
L-asparagine is synthesized in Escherichia coli from L-aspartate by either of two reactions, utilizing either L-glutamine or ammonia as the amino group donor. Both reactions are ATP driven and yield AMP and pyrophosphate.

The first reaction is catalyzed only by asparagine synthetase B, while the second reaction is catalyzed by both asparagine synthetase A and asparagine synthetase B,

Null mutations in both encoding genes, asnA and asnB, result in asparagine auxotrophy, as does a null mutation only in asnB under conditions of ammonia-limited growth. A null mutation only in asnA has no observable phenotype.

The only known role of asparagine in the metabolism of Escherichia coli is as a constituent of protein.

Review: Reitzer, L. (2004) "Biosynthesis of Glutamate, Aspartate, Asparagine, L-Alanine, and D-Alanine." EcoSal 3.6.1.3 [ECOSAL].
